Relations of Homo sapiens FPGS in PathBank, through Pathway Commons
Pathway Commons derived these pairs by rule from the database's reactions. Any PMIDs belong to those reactions, and may not test the pair.

FPGS catalyses a step that follows the step catalysed by ABAT [PMID 1409616, 7721088, 7851425, 8662720, 10407778, 10777604 and 2 more]; ASNS [PMID 1409616, 2564390, 2886907, 8662720, 10777604]; ATIC [PMID 1409616, 8567683, 8662720, 9378707, 10777604, 11096114 and 3 more]; CAD [PMID 19472, 1409616, 4684686, 8619816, 8662720, 10777604]; EPRS1; GART [PMID 1409616, 2147474, 8662720, 11381136, 12450384, 18388293]; GFPT1 [PMID 1409616, 1460020, 8662720, 10198162, 10777604, 11842094 and 1 more]; GGT1 [PMID 9080, 19463, 1409616, 2573352, 8662720, 8813074 and 4 more]; GMPS [PMID 1409616, 7706277, 8089153, 8662720, 10777604, 23816837]; GOT1 [PMID 1409616, 2225456, 2241899, 3346220, 6930651, 7113743 and 6 more]; GOT2 [PMID 754189, 1409616, 1973834, 3346220, 6930651, 8662720 and 8 more]; GPT [PMID 1931970, 8662720, 10777604, 11863375]; GPT2 [PMID 1409616, 8662720, 10777604, 11863375, 19360321]; NADSYN1 [PMID 1409616, 8662720, 10777604, 12547821]; PFAS [PMID 1409616, 8110788, 8662720, 18388293]; PPAT [PMID 762062, 1409616, 4348202, 4726295, 8106516, 8380692 and 4 more]; TAT [PMID 1409616, 1973834, 6128088, 7999802, 8662720, 10777604 and 3 more].